SGPL1 (sphingosine-1-phosphate lyase 1)
Signalling relations curated in SPIKE. Organism: Homo sapiens.

Interacts with: TMBIM4 (Y2H) [PMID 17145710, 17353931]